Diversity of Nitrogen-Cycling Microbial Genes in a Waste Stabilization Pond Reveals Changes over Space and Time that Is Uncoupled to Changing Nitrogen Chemistry
The Diversity of Nitrogen-Cycling Microbial Genes in a Waste Stabilization Pond Reveals Changes over Space and Time that Is Uncoupled to Changing Nitrogen Chemistry. A. Rose, et al. Microb Ecol. 2021;81(4):1029-1041. PMC8062326, F1

Nitrogen cycle activity in the WSP adapted from the Bernhard [] schematic. Arrows indicate direction of reaction. Genes associated with nitrogen-cycling pathways include as follows: nrfA, DNRA (dissimilatory NO3 reduction to NH3); nosZ, denitrification; hszA, anammox; nifH, nitrogen fixation; AamoA and BamoA, ammonia oxidation; nxrB, nitrite oxidation. The dotted line indicates the interface between the high and low oxygen environments needed for each pathway
